# probable oxidoreductase (PA1602)

Organism: Pseudomonas aeruginosa PAO1
Location: Cytoplasmic
General function: oxidation-reduction process
Specific function: 2 iron, 2 sulfur cluster binding, iron-sulfur cluster binding, oxidoreductase activity, electron carrier activity, metal ion binding